Caption: Bacterial Strategies to Evade Autophagy. (1) The core autophagy pathway in teleost species. (2) Bacteria disguise their surface antigens by coating them with the host’s own proteins. (3) Bacteria subvert host autophagy by inhibiting upstream signaling cascades. (4) Bacteria interfere with autophagic proteins to evade capture. (5) Bacteria inhibit autophagosome-lysosome fusion. (6) Bacteria exploit autophagy machinery to create intracellular replicative niches
Paper: The battle between bacterial infection and autophagy in aquatic animals. Qi Wang, et al. Front Immunol. 2025;16(NA). PMC12229856, F1
Pathway figure: Bacterial Strategies to Evade Autophagy
